formyl-CoA transferase (EC 2.8.3.16): catalytic mechanism

Formyl-CoA transferase, sourced from Oxalobacter formigenes colonises the human gastrointestinal tract. It breaks down oxalate to generate ATP. Formyl-CoA transferase is a critical enzyme in oxalate-dependent ATP synthesis. It catalyses the transfer of CoA from formyl-CoA to oxalate, producing oxalyl-CoA and formate. It is of interest due to a correlation between absence of O. formigenes in humans and kidney stone formation due to elevated levels of oxalate in the blood. Secondly ATP production appears to depend solely on the anaerobic conversion of oxalate to formate and carbon dioxide - other carbohydrates cannot be used to replace oxalate as a growth substrate, implying that the organism lacks a functional glycolytic pathway.
Reference protein: Formyl-CoA:oxalate CoA-transferase, frc (O06644) of Oxalobacter formigenes
Reaction: oxalate(2-) (CHEBI:30623) + formyl-CoA(4-) (CHEBI:57376) => oxalyl-CoA(5-) (CHEBI:57388) + formate (CHEBI:15740)

Mechanism proposal 1 (rating 3 of 3): This mechanism proposal differs from the other in the fact that when CoAS is originally cleaved in the first elimination it then re-attacks the carbonyl carbon so that formate will be eliminated in the next step. Then oxalate will nucleophilically attack Asp169 and CoAS will be cleaved again so that it can re-attack at the carbonyl carbon of oxalate so that Asp169 can be cleaved from the intermediate and release the final product of oxalyl-CoA. This mechanism has been shown to be relevant for Class III CoA-transferases which Formyl-CoA transferase is an example of whereas the previous proposal is an example of class I CoA-transferases (PMID: 18162462)
Step 1. Asp169 attacks the carbonyl carbon of formyl-CoA in a nucleophilic addition.
Step 2. The oxyanion initiates an elimination of the CoA, leaving the Asp169 acylated.
Step 3. CoAS performs a nucleophilic attack on the mixed anhydride, resulting in the beta-aspartyl-CoA thioester
Step 4. The oxyanion initiates an elimination of formate and leaving Asp169 still covalently attached to CoAS.
Step 5. The oxalate attacks the Asp169 carboxylate carbon in a nucleophilic addition.
Step 6. The oxyanion intiates an elimination of CoAS.
Step 7. CoAS attacks the carbonyl carbon of the bound oxalate in a nucleophilic addition.
Step 8. The oxyanion initiates an elimination of Asp169
Chemical components: bimolecular nucleophilic addition, enzyme-substrate complex formation, intermediate terminated, overall product formed, enzyme-substrate complex cleavage, unimolecular elimination by the conjugate base, intermediate collapse, overall reactant used, intermediate formation, native state of enzyme regenerated
References: Reinvestigation of the catalytic mechanism of formyl-CoA transferase, a class III CoA-transferase. (PMID:18162462)

Mechanism proposal 2 (rating 1 of 3): Asp 169 performs nucleophilic attack upon formyl-CoA, attacking the carbonyl group of the thioester. A tetrahedral oxyanion transition state is formed. It is unclear how the transition state is stabilised. The transition state collapses and the thiol-CoA group leaves. Next, oxalate performs a nucleophilic attack upon the electrophilic carbonyl group of Asp 169, within the anhydride intermediate. A tetrahedral oxyanion transition state is formed. The transition state collapses and the formate leaves. A second anhydride intermediate is formed. This is stabilised by hydrogen bonding of the oxalyl part of the oxalyl aspartic anhydride to stabilising residues. O1 is stabilised by hydrogen bonding to the backbone amide of Glu 140, O2 to the amide of Gly 261' and backbone carbonyl of Gly 260' and O3 to the backbone amide of Gln 17. The final stage of the reaction occurs when the thiol group of the CoA performs a nucleophilic attack upon the carbonyl group of oxalate, within the anhydride intermediate. A tetrahedral oxyanion transition state is formed. The transition state collapses and the Asp 169 residue leaves.
Step 1. Asp169 attacks the carbonyl carbon of formyl-CoA in a nucleophilic addition.
Step 2. The oxyanion initiates an elimination of the CoA, leaving the Asp169 acylated.
Step 3. The oxalate attacks the Asp169 carboxylate carbon in a nucleophilic addition.
Step 4. The oxyanion initiates an elimination of the product formate
Step 5. The thiolate of CoA attacks the carbonyl carbon of the covalently attached oxalyl group in a nucleophilic addition.
Step 6. The oxyanion initiates an elimination reaction that releases the product oxalyl-CoA and regenerated Asp69.
Chemical components: bimolecular nucleophilic addition, enzyme-substrate complex formation, intermediate terminated, overall product formed, enzyme-substrate complex cleavage, unimolecular elimination by the conjugate base, intermediate collapse, overall reactant used, intermediate formation, native state of enzyme regenerated
References: Kinetic and Mechanistic Characterization of the Formyl-CoA Transferase from Oxalobacter formigenes (PMID:15213226)

Catalytic residues:
- Glu140 (Glu140 in PDB 1t4c chain A, CATH 3.40.50.10540), main-N: electrostatic stabiliser, hydrogen bond donor
- Gly260 (Gly260 in PDB 1t4c chain B, CATH 3.30.1540.10), main-C: electrostatic stabiliser, hydrogen bond acceptor
- Gly261 (Gly261 in PDB 1t4c chain B, CATH 3.30.1540.10), main-N: electrostatic stabiliser, hydrogen bond donor
- Gln17 (Gln17 in PDB 1t4c chain A, CATH 3.40.50.10540): electrostatic stabiliser, hydrogen bond donor
- Asp169 (Asp169 in PDB 1t4c chain A, CATH 3.40.50.10540): covalently attached, electrofuge, electrophile, nucleofuge, nucleophile
